MNXR196143: reaction in the MetaNetX namespace

Reaction: 16alpha,22,26-Trihydroxycholesterol (MNXM1556138) = tomatidine (MNXM727963)
Not balanced or not checked.
Compounds:
- 16alpha,22,26-Trihydroxycholesterol (MNXM1556138; keggC:C22448), C27H46O4, charge 0, SMILES CC(CO)CCC(O)[C@@H](C)[C@H]1[C@H](O)C[C@H]2[C@@H]3CC=C4C[C@@H](O)CC[C@]4(C)[C@H]3CC[C@]12C
- tomatidine (MNXM727963; chebi:166999), C27H46NO2, charge 1, SMILES C[C@H]1CC[C@]2([NH2+]C1)O[C@H]1C[C@H]3[C@@H]4CC[C@H]5C[C@@H](O)CC[C@]5(C)[C@H]4CC[C@]3(C)[C@H]1[C@@H]2C

The same reaction in each source database:
- KEGG R08507: 16alpha,22,26-Trihydroxycholesterol <=> Tomatidine
